L-arginine biosynthesis in Citrifermentans bemidjiense (strain ATCC BAA-1014 / DSM 16622 / JCM 12645 / Bem) (Geobacter bemidjiensis)

Class: Amino-acid biosynthesis

Sub-pathway: L-arginine from L-ornithine and carbamoyl phosphate
Step 2 of 3: Argininosuccinate synthase, gene argG (Gbem_3638), UniProt B5ED13, EC 6.3.4.5
  L-citrulline + L-aspartate + ATP = 2-(N(omega)-L-arginino)succinate + AMP + diphosphate + H(+) [RHEA:10932]
  Location: Cytoplasm
  Evidence for the pathway: by sequence model
Step 3 of 3: Argininosuccinate lyase, gene argH (Gbem_3641), UniProt B5ED16, EC 4.3.2.1
  2-(N(omega)-L-arginino)succinate = fumarate + L-arginine [RHEA:24020]
  Location: Cytoplasm
  Evidence for the pathway: by sequence model

Sub-pathway: N(2)-acetyl-L-ornithine from L-glutamate
Step 2 of 4: Acetylglutamate kinase, gene argB (Gbem_3635), UniProt B5ED10, EC 2.7.2.8
  N-acetyl-L-glutamate + ATP = N-acetyl-L-glutamyl 5-phosphate + ADP [RHEA:14629]
  Location: Cytoplasm
  Function: Catalyzes the ATP-dependent phosphorylation of N-acetyl-L-glutamate.
  Evidence for the pathway: by sequence model
Step 3 of 4: N-acetyl-gamma-glutamyl-phosphate reductase, gene argC (Gbem_0914), UniProt B5EFN1, EC 1.2.1.38
  N-acetyl-L-glutamate 5-semialdehyde + phosphate + NADP(+) = N-acetyl-L-glutamyl 5-phosphate + NADPH + H(+) [RHEA:21588]
  Location: Cytoplasm
  Function: Catalyzes the NADPH-dependent reduction of N-acetyl-5-glutamyl phosphate to yield N-acetyl-L-glutamate 5-semialdehyde.
  Evidence for the pathway: by sequence model
